Signalling family: GCG signalling
Organism: Mus musculus
Source: CellChatDB v2

Ligand -> receptor pairs (+ joins subunits):
- Gcg -> Gcgr (secreted signaling; KEGG: mmu04080)
- Gcg -> Glp1r (secreted signaling; KEGG: mmu04080)
- Gcg -> Glp2r (secreted signaling; KEGG: mmu04080)

Ligand-side genes: Gcg (Pro-glucagon)
Receptor genes: Gcgr (Glucagon receptor); Glp1r (Glucagon-like peptide 1 receptor); Glp2r (Glucagon-like peptide 2 receptor)